Organism: Homo sapiens

Regulation collected from pathway and interaction resources:
NPY (Pro-neuropeptide Y) activates [this gene product] [CellCall, CellChatDB, CellPhoneDB, CellTalkDB, EMBRACE, Fantom5, Guide2Pharma, HINT, HPMR, HPRD, KEGG, Lit-BM-17, Ramilowski2015, SIGNOR, SPIKE, STRING, Wang, connectomeDB2020, iTALK, scConnect; PMID 12007534, 7559383, 9001438, 9549761, 35507650, 23597562, 16189514]
PYY (Peptide YY) activates [this gene product] [CellChatDB, CellPhoneDB, CellTalkDB, Fantom5, Guide2Pharma, HPMR, HPRD, Ramilowski2015, STRING, connectomeDB2020, iTALK, scConnect; PMID 9549761, 12665544, 127]
PPY (Pancreatic polypeptide prohormone) acts on [this gene product] [CellChatDB, CellPhoneDB, CellTalkDB, EMBRACE, Fantom5, STRING, iTALK; PMID 15966750]
Signalling regulators without a cited paper, each activates [this gene product]: AGT, CXCL12, F2 [KEGG]
Transcription factors without a cited paper, each induces transcription of [this gene product]: NFKB1 [RegNetwork, TFactS, TRED, DoRothEA confidence D]
Binding partners, no direction known: LSM7 [HPRD, SPIKE; PMID 15231747, 17145710]

Intercellular roles and location: cell surface, extracellular, intracellular, plasma membrane, plasma membrane transmembrane, receptor, transmembrane

Target: NPY1R
Identifier: P25929
Protein name: Neuropeptide Y receptor type 1